Regulated entity: PXN
Type: protein
Organism: Homo sapiens
Identifier: P49023
Protein name: Paxillin

Curated causal relations that act on it:
1. PTK2 (Focal adhesion kinase 1) up-regulates the activity of PXN by binding.
  Evidence (PMID 15688067; Homo sapiens): Focal adhesion kinase (FAK) is activated by growth factors and integrins during migration, and functions as a receptor-proximal regulator of cell motility. At contacts between cells and the extracellular matrix, FAK functions as an adaptor protein to recruit other focal contact proteins or their regulators, which affects the assembly or disassembly of focal contacts. Whereas it was first hypothesized that FAK might bind directly to the cytoplasmic tails of integrins, accumulated evidence supports an indirect association of FAK with integrins through binding to integrin-associated proteins such as paxillin and talin.
2. PTPRG (Receptor-type tyrosine-protein phosphatase gamma) up-regulates the activity of PXN by dephosphorylation at Tyr118 (VGEEEHVySFPNKQK).
  Evidence (PMID 25624455; in vitro): a subgroup of 13 proteins, including BLNK, DOK2, ERBB2, GRIN2B, INSR, PDGFRA, PRKCD, PXN, STAT1, STAT2, STAT3, STAT5A, and ZAP70, appears to be activated by PTPRG activity.
  Evidence (PMID 25624455; in vitro): PTPRG activation by the P1-WD peptide affected the tyrosine phosphorylation of several signaling molecules. Data analysis identified 31 molecules whose phosphorylation was modified in a statistically significant manner (Table I). inhibition of ABL1, BMX, BTK, DAB1, ITGB1, JAK2, KDR, KIT, LIMK1, MET, PDGFRB, SHC1, and VCL correlates with tyrosine dephosphorylation. In contrast, SRC inhibition correlates with hyperphosphorylation of the inhibitory Tyr530 residue and with dephosphorylation of the activatory Tyr419. Moreover, CDK2 and CTTN inhibition correlates with a hyperphosphorylation of the inhibitory Tyr15 and Tyr470, respectively. In contrast, a subgroup of 13 proteins, including BLNK, DOK2, ERBB2, GRIN2B, INSR, PDGFRA, PRKCD, PXN, STAT1, STAT2, STAT3, STAT5A, and ZAP70, appears to be activated by PTPRG activity.
3. CDK5 (Cyclin-dependent kinase 5) up-regulates the activity of PXN by phosphorylation at Ser85 (HQQPQSSsPVYGSSA).
  Evidence (PMID 14970194; Homo sapiens): Thus, phosphorylation of paxillin is involved in NGF-induced neurite extension of PC-12 cells, probably through regulating focal adhesion organization. cdk5 and p38MAPK phosphorylates Ser 85 on paxillin in vitro.
4. MAPK8 (Mitogen-activated protein kinase 8) up-regulates the activity of PXN by phosphorylation at Ser178 (PPLPGALsPLYGVPE).
  Evidence (PMID 12853963; Rattus norvegicus, NBT-II cell): JNK1 phosphorylates serine 178 on paxillin, a focal adhesion adaptor, both in vitro and in intact cells. NBT-II cells expressing the Ser 178 --> Ala mutant of paxillin (Pax(S178A)) formed focal adhesions and exhibited the limited movement associated with such contacts in both single-cell-migration and wound-healing assays. In contrast, cells expressing wild-type paxillin moved rapidly and retained close contacts as the predominant adhesion.
5. PTK2 (Focal adhesion kinase 1) up-regulates the activity of PXN by phosphorylation at Tyr118 (VGEEEHVySFPNKQK), Tyr31 (FLSEETPySYPTGNH).
  Evidence (PMID 15688067; Homo sapiens): Paxillin is phosphorylated by FAK–Src on Tyr31 and Tyr118, and this can also promote SH2-mediated binding of Crk to paxillin. Overexpressing paxillin that is mutated at these phosphorylation sites inhibits the turnover of focal contacts6 and cell motility, which therefore supports the presence of multiple routes for FAK–Src-mediated signalling in modulating the dynamics of cell adhesion sites.
6. PTK6 (Protein-tyrosine kinase 6) up-regulates the activity of PXN by phosphorylation.
  Evidence (PMID 33391524; Homo sapiens): It was also observed that the attenuation of BRK phosphorylation in turn inhibits BRK mediated activation of its direct targets, STAT3, SAM68, and Paxillin. The EGF pathway also stimulates BRK 's phosphorylation of paxillin to promote migratory and invasive characteristics in breast cancer cells.
7. SRC (Proto-oncogene tyrosine-protein kinase Src) up-regulates the activity of PXN by phosphorylation at Tyr88 (PQSSSPVyGSSAKTS).
  Evidence (PMID 27447856; Homo sapiens, HT-29 cell): Here, we demonstrate that Src kinase directly phosphorylates Y88 paxillin In this study, we also show how pY88 paxillin transduces a signal to activate Akt
8. PTPRR (Receptor-type tyrosine-protein phosphatase R) down-regulates the activity of PXN by dephosphorylation at Tyr88 (PQSSSPVyGSSAKTS).
  Evidence (PMID 20133777; Homo sapiens): Here, we show that paxillin is a direct substrate of PTPRT and that PTPRT specifically regulates paxillin phosphorylation at tyrosine residue 88 (Y88) in colorectal cancer (CRC) cells. We engineered CRC cells homozygous for a paxillin Y88F knock-in mutant and found that these cells exhibit significantly reduced cell migration and impaired anchorage-independent growth,
9. PTPRT (Receptor-type tyrosine-protein phosphatase T) down-regulates the activity of PXN by dephosphorylation at Tyr88 (PQSSSPVyGSSAKTS).
  Evidence (PMID 27447856; Homo sapiens, HT-29 cell; brain): To this end, using a phospho-proteomics approach, we identified and validated paxillin and STAT3 as the substrates of PTPRT [15, 16] the PTPRT target site on paxillin is a previously uncharacterized tyrosine-88 residue (paxillin Y88) In this study, we also show how pY88 paxillin transduces a signal to activate Akt
10. MAP3K2 (Mitogen-activated protein kinase kinase kinase 2) down-regulates the quantity of PXN by phosphorylation.
  Evidence (PMID 25190348; Homo sapiens): As MEKK2 kinase activity is required for this function, our findings support a model of paxillin modification wherein MEKK2 directly phosphorylates and targets paxillin for ubiquitylation.
11. PTK2B (Protein-tyrosine kinase 2-beta) destabilizes PXN by phosphorylation.
  Evidence (PMID 15263022; Homo sapiens): P130Cas and paxillin can be phosphorylated by Fak or Pyk2, and bind directly to these kinases.
12. RNF5 (E3 ubiquitin-protein ligase RNF5) down-regulates the quantity of PXN by ubiquitination.
  Evidence (PMID 12861019; Homo sapiens, HEK-293 cell): Here we demonstrate that the human homologue of RNF5 associates with the amino-terminal domain of paxillin, resulting in its ubiquitination. RNF5 requires intact RING and C-terminal domains to mediate paxillin ubiquitination. Concomitantly, RNF5 expression results in inhibition of cell motility. Via targeting of paxillin ubiquitination, which alters its localization, RNF5 emerges as a novel regulator of cell motility.
13. MAPK14 (Mitogen-activated protein kinase 14) acts, with unknown effect, on PXN by phosphorylation at Ser85 (HQQPQSSsPVYGSSA).
  Evidence (PMID 14970194; Homo sapiens): Here, we show that paxillin is phosphorylated by p38mapk in vitro and in nerve growth factor (ngf)-induced pc-12 cells. Ser 85 (ser 83 for endogenous paxillin) is identified as one of major phosphorylation sites by phosphopeptide mapping and mass spectrometry.
14. PAK1 (Serine/threonine-protein kinase PAK 1) acts, with unknown effect, on PXN by phosphorylation at Ser272 (ELDELMAsLSDFKIQ).
  Evidence (PMID 16717130; Homo sapiens): We show that p21-activated kinase (pak)-induced phosphorylation of serine 273 in paxillin is a critical regulator of this turnover.
15. PAK4 (Serine/threonine-protein kinase PAK 4) acts, with unknown effect, on PXN by phosphorylation at Ser272 (ELDELMAsLSDFKIQ).
  Evidence (PMID 20406887; Homo sapiens, prostate gland cancer cell): We find that pak4 is localised at focal adhesions, is immunoprecipitated with paxillin and phosphorylates paxillin on serine 272.